Protein: SNCA (synuclein alpha)
Organism: Homo sapiens
Source: PhosphoSitePlus regulatory sites
Protein type: Adaptor/scaffold
UniProt: P37840

Modified sites with a known effect (18):
- K12 ubiquitylation: MKGLSKAkEGVVAAA | domain Synuclein | function: ubiquitination; phosphorylation | note: SNCA is phosphorylated, truncated, and then deposited to Lewy bodies.and then ubiquitinated which occurs at K12, K21. and K23 | PMID 16847063
- K21 ubiquitylation: GVVAAAEkTKQGVAE | domain Synuclein | function: ubiquitination; phosphorylation | note: SNCA is phosphorylated, truncated, and then deposited to Lewy bodies.and then ubiquitinated which occurs at K12, K21. and K23 | PMID 16847063
- K23 ubiquitylation: VAAAEKTkQGVAEAA | domain Synuclein | function: ubiquitination; phosphorylation | note: SNCA is phosphorylated, truncated, and then deposited to Lewy bodies.and then ubiquitinated which occurs at K12, K21. and K23 | PMID 16847063
- Y39 phosphorylation: KTKEGVLyVGSKTKE | domain Synuclein | function: protein stabilization; molecular association, regulation; protein conformation; phosphorylation | process: apoptosis, altered | protein binding: HSP90B (disrupted); SKP1A (disrupted); SNCA (disrupted); DRBP1 (induced); HSC70 (disrupted) | note: decreases phosphorylation of S129 SNCA | PMID 18238775; 24412932; 28636593; 31802003; 32737160; 36690898
- K45 ubiquitylation: LYVGSKTkEGVVHGV | domain Synuclein | function: protein degradation; molecular association, regulation; ubiquitination | protein binding: NBR1 (induced) | note: targeted for lysosomal rather than proteasomal degradation, targeted to lysosomes in primary neurons, ubiquitinated a-synuclein is detected in pathological aggregates,autophagy is dispensable for the degradation; ubiquitination and degradation of internalized SNCA fibrils | PMID 31167929; 37315142
- K58 ubiquitylation: GVATVAEkTKEQVTN | domain Synuclein | function: protein degradation; molecular association, regulation; ubiquitination | protein binding: NBR1 (induced) | note: targeted for lysosomal rather than proteasomal degradation, targeted to lysosomes in primary neurons, ubiquitinated a-synuclein is detected in pathological aggregates,autophagy is dispensable for the degradation; ubiquitination and degradation of internalized SNCA fibrils | PMID 31167929; 37315142
- K60 ubiquitylation: ATVAEKTkEQVTNVG | domain Synuclein | function: protein degradation; molecular association, regulation; ubiquitination | protein binding: NBR1 (induced) | note: targeted for lysosomal rather than proteasomal degradation, targeted to lysosomes in primary neurons, ubiquitinated a-synuclein is detected in pathological aggregates,autophagy is dispensable for the degradation; ubiquitination and degradation of internalized SNCA fibrils | PMID 31167929; 37315142
- T64 phosphorylation: EKTKEQVtNVGGAVV | domain Synuclein | function: molecular association, regulation; intracellular localization | process: transcription, altered | protein binding: SNCA (disrupted) | PMID 37252975
- T72 O-GlcNAc: NVGGAVVtGVTAVAQ | domain Synuclein | function: protein stabilization | note: inhibits the aggregation of alpha-synuclein but can also alter the structure of a-synuclein aggregates in site specific ways, inhibit a-Synuclein toxicity | PMID 30651314
- T75 O-GlcNAc: GAVVTGVtAVAQKTV | domain Synuclein | function: protein stabilization | note: inhibits the aggregation of alpha-synuclein but can also alter the structure of a-synuclein aggregates in site specific ways, inhibit a-Synuclein toxicity | PMID 30651314
- T81 O-GlcNAc: VTAVAQKtVEGAGSI | domain Synuclein | function: protein stabilization | note: inhibits the aggregation of alpha-synuclein but can also alter the structure of a-synuclein aggregates in site specific ways, inhibit a-Synuclein toxicity | PMID 30651314
- S87 phosphorylation: KTVEGAGsIAAATGF | domain Synuclein | function: molecular association, regulation | process: apoptosis, induced | protein binding: SNCA (disrupted); SNCA (induced) | note: induces seeding of pathological a-Syn prepared from Lewy body disease (LBD) brains and inhibits seeding of pathological a-Syn prepared from multiple system atrophy brains ; reduces SNCA binding from the membrane ; promotes intracellular SNCA inclusion formation and increases cell's cytotoxicity | PMID 16959772; 28919642; 36690898
- S87 O-GlcNAc: KTVEGAGsIAAATGF | domain Synuclein | function: protein stabilization | note: inhibits the aggregation of alpha-synuclein but can also alter the structure of a-synuclein aggregates in site specific ways, inhibit a-Synuclein toxicity | PMID 30651314
- K96 sumoylation: AAATGFVkKDQLGKN | domain Synuclein | function: protein degradation; ubiquitination; protein processing | process: apoptosis, inhibited | PMID 21746851; 25607946; 29180403; 30197588
- K102 sumoylation: VKKDQLGkNEEGAPQ | domain Synuclein | function: protein degradation; ubiquitination | process: apoptosis, inhibited | PMID 21746851; 29180403; 30197588
- Y125 phosphorylation: VDPDNEAyEMPSEEG | domain Synuclein | function: molecular association, regulation; protein stabilization; activity, inhibited | protein binding: SNCA (disrupted) | PMID 11821392; 24412932; 36690898
- S129 phosphorylation: NEAYEMPsEEGYQDY | domain Synuclein | function: receptor internalization, induced; protein stabilization; molecular association, regulation; phosphorylation; activity, induced; ubiquitination; intracellular localization; protein conformation | process: neural plasticity; endocytosis, altered; cell growth, inhibited; exocytosis, induced; apoptosis, induced; apoptosis, inhibited; autophagy, altered | protein binding: RAB3A (induced); SNCA (disrupted); SNCAIP (induced); PARK2 (induced); SNCA (induced) | other binding: DNA (disrupted) | note: induces RPN14 stabilization | PMID 15944382; 16847063; 17652097; 18178617; 18343814; 18562315; 21400129; 21849493; 22079575; 25657004; 26719332; 31933723; 32624505; 32922594; 33979611; 34115198; 34220490; 34973339; 35353605; 35809645; 36162505; 36304930; 37820444; 37991902; 38415292
- Y133 phosphorylation: EMPSEEGyQDYEPEA | function: molecular association, regulation | protein binding: SNCA (disrupted) | PMID 36690898
